Organism: Nicotiana tabacum (Common tobacco)

Sub-pathway: L-cystathionine from O-succinyl-L-homoserine
Step 1 of 1: Cystathionine gamma-synthase 1, chloroplastic, gene CGS1, UniProt Q9ZPL5, EC 2.5.1.160
  O-phospho-L-homoserine + L-cysteine = L,L-cystathionine + phosphate [RHEA:80891] PMID:10595588
  O-succinyl-L-homoserine + L-cysteine = L,L-cystathionine + succinate + H(+) [RHEA:20397] PMID:10595588
  Cofactors: pyridoxal 5'-phosphate
  Regulation: Irreversibly inactivated by DL-propargylglycine.
  Location: Plastid, chloroplast
  Evidence for the pathway: experimental (PMID:10595588)

Pathway: L-methionine biosynthesis via de novo pathway (amino-acid biosynthesis) in Nicotiana tabacum (Common tobacco).
